Circadian Rhythms
Source: PathBank, through Pathway Commons. Organism: Homo sapiens.
Genes (5): CLOCK, CRY1, CSNK1E, NPR1, PER1
Pathway Commons derived these pairs by rule from the database's reactions. Any PMIDs belong to those reactions, and may not test the pair.

Relations between its molecules:
Found in complexes with one another: CLOCK, NPR1.
Found in complexes with one another: CRY1, PER1 [PMID 14681455, 23887727].
CLOCK interacts with CRY1 [PMID 23555304, 28388406, 32538895]; PER1.
CRY1 interacts with NPR1; PER1 [PMID 10531061, 12782655, 23555304, 25756610, 26186194, 28514442 and 1 more].
CSNK1E interacts with PER1 [PMID 10848614, 15917222, 16790549, 23455922, 23555304, 26496610 and 3 more].
NPR1 interacts with PER1.